The acidocalcisome

Organism: Plasmodium falciparum 3D7
Source: Malaria Parasite Metabolic Pathways (MPMP)

Category: Physiology > Other organelles

Proteins in the map:
- Acid phosphatase (EC 3.1.3.2): PF3D7_1430300 (acid phosphatase, putative)
- amino acid transporter aat1: PF3D7_0629500
- Amino acid transporters: PF3D7_0209600 (transporter, putative); PF3D7_0515500 (gametogenesis essential protein 1, putative, gep1); PF3D7_1132500 (amino acid transporter, putative); PF3D7_1208400 (amino acid transporter, putative); PF3D7_1231400 (membrane protein icm1)
- Aquaglyceroporin: PF3D7_1132800 (aquaglyceroporin)
- Ca2+:2H+ antiport: PF3D7_0603500 (cation/H+ antiporter CAX)
- Ca2+-pump (EC 3.6.3.8): PF3D7_1211900 (non-SERCA-type Ca2+ -transporting P-ATPase, ATP4)
- Cation channel: PF3D7_1120300 (CorA-like Mg2+ transporter protein, putative, MIT1); PF3D7_1304200 (CorA-like Mg2+ transporter protein, putative, MIT2); PF3D7_1427600 (CorA-like Mg2+ transporter protein, putative, MIT3)
- Exopolyphosphatase (EC 3.6.1.11): PF3D7_1402000 (conserved Plasmodium protein, unknown function)
- H+-pump (ATP) V-type (EC 3.6.3.14): PF3D7_0106100 (V-type proton ATPase subunit C, putative); PF3D7_0406100 (V-type proton ATPase subunit B); PF3D7_0519200 (V-type proton ATPase 16 kDa proteolipid subunit); PF3D7_0806800 (v-type proton atpase subunit a, putative); PF3D7_0934500 (V-type proton ATPase subunit E, putative); PF3D7_1140100 (V-type proton ATPase subunit F, putative); PF3D7_1306600 (V-type proton ATPase subunit H, putative); PF3D7_1311900 (V-type proton ATPase catalytic subunit A); PF3D7_1323200 (V-type proton ATPase subunit G, putative); PF3D7_1341900 (V-type proton ATPase subunit D, putative); PF3D7_1354400 (V-type proton ATPase 21 kDa proteolipid subunit, putative); PF3D7_1464700 (ATP synthase (C/AC39) subunit, putative)
- H+-pump (PPi) V-type (EC 3.6.1.1): PF3D7_1235200 (V-type K+-independent H+-translocating inorganic pyrophosphatase, VP2); PF3D7_1456800 (V-type H(+)-translocating pyrophosphatase, putative, VP1)
- Inorganic anion exchanger: PF3D7_1471200 (inorganic anion exchanger, inorganic anion antiporter, SulP)
- inorganic pyrophosphatase (EC 3.6.1.1): PF3D7_0316300
- Na+:H+ antiport: PF3D7_1303500 (sodium/hydrogen exchanger, Na+, H+ antiporter NHE)
- Na+:phosphate symport: PF3D7_1340900 (sodium-dependent phosphate transporter, PiT)
- Zn2+ transporter: PF3D7_0609100 (zinc transporter zip1, putative); PF3D7_0715900 (zinc transporter, putative); PF3D7_1022300 (ZIP domain-containing protein, putative, ZIPCO)
